Other function in an organism that the file does not name
Subsystem of Published model iRS605_fixed, a genome-scale metabolic model of an organism that the file does not name. It holds 2 reactions.
The model file names no subsystems; reactions are grouped by the subsystem or pathway that their identifiers have in BiGG, VMH, KEGG or MetaCyc, so a group may be only a fragment of its pathway.

reaction | equation | compartment | EC | gene rule | PMID
BLACT: beta-lactamase | H2O + Penicillin <=> H+ + Penicilloic acid | cytosol | 3.5.2.6 | - | -
PENCAC: penicillin acylase | H2O + H+ + Penicillin => 6-Aminopenicillanate + Formate | cytosol | - | - | -